Complex: DNA replication factor C complex (Rad24p)
Organism: Saccharomyces cerevisiae S288C
Source: CYC2008 curated catalogue

Subunits:
- RAD24
- RFC2
- RFC3
- RFC4
- RFC5

Method: Reconstituted Complex
References: PMID 12604797